hsa-miR-4789-3p
Mus musculus, miRTarBase

Content: experimentally tested microRNA to target interactions; genes are those of the organism named

Weak evidence from HITS-CLIP聽, PMID 24038734 (9):
Syt2, Phka1, Stat5b, Mcts1, Kif5c, Pck1, Nfat5, Map4, Rnf152
